Glycan: (Gal)3 (GlcNAc)3 (Neu5Ac)1
KEGG glycan G04617

## Properties
* Mass: 1405.3
* Composition: (Gal)3 (GlcNAc)3 (Neu5Ac)1

## Cross-references
* CCSD
* GlyTouCan: G66767PX
* JCGGDB: JCGG-STR011088
